ACAT2 (Homo sapiens): relations recorded in Comparative Toxicogenomics Database
Pathway Commons computed the links between genes from records about chemicals. Many just mean that two genes share a chemical or a treatment in the cited papers.

ACAT2 has its expression controlled by FGF2 [PMID 37664457].
ACAT2 has its state changed by OGA.
ACAT2 is affected by (-)-epigallocatechin 3-gallate [PMID 32512070]; 1-chloro-2,4-dinitrobenzene; 4,4'-sulfonyldiphenol [PMID 27685785, 34186270]; 5-aza-2'-deoxycytidine [PMID 23300844]; 8-Br-cAMP [PMID 22079614]; Archazolid B [PMID 25218289]; Arsenic Trioxide [PMID 19128835]; Bisphenol B [PMID 34186270]; CH-223191 [PMID 28655636]; Copper [PMID 20971185]; Enterolactone [PMID 19167446]; GW 4064 [PMID 30611723]; O-methyleugenol [PMID 32234424]; acrylamide [PMID 28959563, 32763439]; aflatoxin B1 [PMID 27153756]; all-trans-retinoic acid [PMID 23724009, 33167477]; avobenzone [PMID 31016361]; azathioprine [PMID 22623647]; azoxystrobin [PMID 33512557]; beauvericin [PMID 32407736]; benzo[a]pyrene [PMID 21632981, 22178795, 22228805, 26238291, 27901495, 32234424]; beta-naphthoflavone [PMID 22234961, 31225620]; bisphenol A [PMID 21786754, 25181051, 29723837, 30903817, 31601247, 32145629 and 2 more]; bisphenol F [PMID 34186270]; butyric acid [PMID 34581912].
ACAT2 is affected by cadmium atom [PMID 33040242]; cadmium dichloride [PMID 24527689]; caffeine [PMID 11793227]; cisplatin [PMID 23300844, 27392435]; clozapine [PMID 17052361]; copper(II) chloride [PMID 34921933]; copper(II) sulfate [PMID 19549813]; coumestrol [PMID 19167446]; cyclosporin A [PMID 20106945, 21632981, 23830897, 25562108, 32253466]; dexamethasone [PMID 25047013]; dicrotophos [PMID 28302478]; enniatin [PMID 32407736]; entinostat [PMID 27188386]; enzyme inhibitor [PMID 23301498]; farnesol [PMID 30611723]; formaldehyde [PMID 23649840]; fulvestrant [PMID 31601247]; hydralazine [PMID 17183730]; hydrogen peroxide [PMID 18032389]; isoquercitrin [PMID 18032389]; isotretinoin [PMID 20436886]; ivermectin [PMID 32959892]; menadione [PMID 20044591]; methylarsonous acid [PMID 23487506]; nickel atom [PMID 24768652].
ACAT2 is affected by octocrylene [PMID 34864131]; oleic acid [PMID 30611723]; paracetamol [PMID 11793227, 29067470]; perfluorononanoic acid [PMID 32588087]; perfluorooctane-1-sulfonic acid [PMID 32253466, 32588087, 36864359]; perfluorooctanoic acid [PMID 23427857, 32253466]; phenethyl isothiocyanate [PMID 26678675]; picoxystrobin [PMID 33512557]; pioglitazone [PMID 30031879]; potassium dichromate [PMID 23718831]; progesterone [PMID 18070364]; propiconazole [PMID 36291160]; quercetin [PMID 21632981]; quinolin-8-ol [PMID 21632981]; rotenone [PMID 28374803, 33512557]; sarin [PMID 19522546]; silicon dioxide [PMID 23806026]; sodium arsenite [PMID 28589171, 29361514, 31532247, 34032870]; sunitinib [PMID 31533062]; tebuconazole [PMID 36291160]; thapsigargin [PMID 22378314]; thioacetamide [PMID 11793227, 34492290]; tunicamycin [PMID 22378314]; uranium atom [PMID 15672453]; urethane [PMID 28818685].
ACAT2 is affected by valproic acid [PMID 17183730, 17292431, 19101580, 23179753, 25979313, 27188386 and 2 more]; zoledronic acid [PMID 24714768].